Pathway figure: Signaling pathway diagram for activation or suppression states supported by literature
Paper: GRB2-associated binding protein 2 regulates multiple pathways associated with the development of prostate cancer. Xiang-Rui Qiao, et al. Oncol Lett. 2020 Oct;20(4):99. PMC7439102, F5

Caption: Signaling pathway diagram for activation or suppression states supported by literature. The diagram was generated using Ingenuity Pathway Analysis commercial database software.
